Pathway: L-threonine biosynthesis
Organism: Rhodopseudomonas palustris (strain BisB18)

Class: Amino-acid biosynthesis

Sub-pathway: L-threonine from L-aspartate
Step 4 of 5: Homoserine kinase, gene thrB (RPC_4077), UniProt Q20Z33, EC 2.7.1.39
  L-homoserine + ATP = O-phospho-L-homoserine + ADP + H(+) [RHEA:13985]
  Evidence for the pathway: by sequence model
